Reaction: H2O + O2 + 4-(Aminomethyl)benzenesulfonamide <-> NH3 + H2O2 + 4-Formylbenzenesulfonamide (SABIO-RK)
MetaNetX Reaction: MNXR131601

Bos taurus: primary-amine oxidase (EC 1.4.3.21). Source: Purification of amine oxidase from beef plasma (PMID 13174575).
  O2 + H2O + 4-(Aminomethyl)benzenesulfonamide => 4-Formylbenzenesulfonamide + NH3 + H2O2; tissue plasma; rate law Michaelis-Menten; pH 7.2; Km(4-(Aminomethyl)benzenesulfonamide) 0.002 M, concentration(4-(Aminomethyl)benzenesulfonamide) 0.0002 to 0.0055 M
  4-(Aminomethyl)benzenesulfonamide + O2 + H2O => 4-Formylbenzenesulfonamide + NH3 + H2O2; tissue plasma; inhibited by Spermine; rate law Inhibition; pH 7.2; concentration(4-(Aminomethyl)benzenesulfonamide) 0.00018 to 0.005 M, concentration(Spermine) 0 to 0.00051 M, Ki(Spermine) 8e-05 M